Organism: Marinomonas sp. (strain MWYL1)

Member: Fructose-1,6-bisphosphatase class 1, gene fbp (Mmwyl1_4138), UniProt A6W2V5, EC 3.1.3.11
  beta-D-fructose 1,6-bisphosphate + H2O = beta-D-fructose 6-phosphate + phosphate [RHEA:11064]
  Cofactors: Mg(2+)
  Location: Cytoplasm
  Evidence for the pathway: by sequence model
Member: Glucose-6-phosphate isomerase, gene pgi (Mmwyl1_4018), UniProt A6W2I5, EC 5.3.1.9
  alpha-D-glucose 6-phosphate = beta-D-fructose 6-phosphate [RHEA:11816]
  Location: Cytoplasm
  Function: Catalyzes the reversible isomerization of glucose-6-phosphate to fructose-6-phosphate.
  Evidence for the pathway: by sequence model

Pathway: gluconeogenesis (carbohydrate biosynthesis) in Marinomonas sp. (strain MWYL1).
